Adventitious Rooting in Populus Species: Update and Perspectives
Adventitious Rooting in Populus Species: Update and Perspectives. Florencia Bannoud, et al. Front Plant Sci. 2021;12:668837. PMC8174304, F1

Summary of the molecular pathways controlling adventitious rooting in different Populus species. Positive (highlighted in blue) and negative (highlighted in red) regulators of adventitious rooting have been identified in different Populus species. The TIR1 homolog PagFBL1 interacts with IAA28 protein. This interaction might release the activity AUXIN RESPONSE FACTORS (ARF) 7 and 5 and promote adventitious rooting. Another AUX/IAA gene, IAA4, was shown to inhibit AR formation. Salt stress induces the expression of transcription factor bZIP53, which binds to the promoter region of IAA4 activating its expression and repressing AR formation, probably through the regulation of ARFs. Additional AUX/IAA might also regulate adventitious rooting in Populus through the ARFs as it has been described in arabidopsis where multiple IAAs interact with different ARFs. ARFs 8 and 17 have been identified to promote rooting in Populus, and their transcriptional activity is negatively regulated by micro-RNAs, miR167 and miR160 respectively. Another miRNA, miR476a, has been very recently identified to positively regulate AR formation in Populus through a mitochondria-dependent pathway which activates the auxin polar transport. WUSCHEL-related Homeobox (WOX5a, 11, 12, and WUSa) genes promote rooting during the first stages of AR formation. Cytokinins (CKs) and giberellins (GA) negatively regulate adventitious rooting. CKs repress AR formation through the CK typeB response regulator, PtRR13, whereas gibberellins signaling inhibits rooting probably through the disturbance of polar auxin transport. In Populus, jasmonate (JA) has been recently shown to promote adventitious rooting through the COI1-dependent signaling. Transcription factor PuHOX52 is induced by the addition of JA and promotes adventitious rooting. PuMYC2 is a target of PuHOX52 and a transcriptional activator of JA signaling, which acts as a positive regulator of AR development in Populus. MADS-box transcription factor (PuAGL1), also promotes rooting downstream the COI1-signaling and possibly targets PuSHR and PuSCR which were previously described to be involved in the regulation of adventitious rooting in Populus. The different Populus species abbreviation where genes have been first identified are Pe: Populus euramericana, Pde: Populus deltoides, Pt: Populus trichocarpa, Pto: Populus tomentosa, Pu: Populus ussuriensis. A complete description of genes is described in .
